Zc3hc1 (MGI:MGI:1916023)
Organism: Mus musculus
Type: Gene Ontology causal activity model

Other statements:
- Zc3hc1 (located in nucleus) [direct assay: PMID 12748172]